A biosynthetic gene cluster
Organism: Myxococcus xanthus (NCBI taxon 34)
Biosynthetic class: NRPS, Type I; PKS
Locus: MT513750.1. Evidence linking the locus to the compound: Knock-out studies [doi:10.1002/chem.202103095]
Annotation: completeness unknown, quality questionable.

Genes, in cluster order
- iso1 (QKW94306.1; 137 aa, + strand): hypothetical protein
- iso2 (QKW94305.1; 1216 aa, + strand): AMP-dependent synthetase/ligase. predicted role: biosynthetic; domain order CAL_domain - PKS_PP
- iso3 (QKW94283.1; 280 aa, + strand): fatty acid desaturase subfamily protein
- iso4 (QKW94290.1; 280 aa, + strand): hypothetical protein
- iso5 (QKW94294.1; 921 aa, + strand): short-chain dehydrogenase/reductase SDR. predicted role: biosynthetic; domain order PKS_KS(Hybrid-KS) - PKS_AT
- iso6 (QKW94304.1; 1095 aa, + strand): non-ribosomal peptide synthetase. predicted role: biosynthetic, additional; domain order PKS_PP - Aminotran_3 - Condensation_Starter
- iso7 (QKW94302.1; 124 aa, + strand): short-chain dehydrogenase/reductase SDR. predicted role: biosynthetic, additional; domain order PKS_PP
- iso8 (QKW94281.1; 526 aa, + strand): long-chain-fatty-acid--CoA ligase. predicted role: biosynthetic, additional; domain order AMP-binding
- iso9 (QKW94285.1; 2460 aa, + strand): short-chain dehydrogenase/reductase SDR. predicted role: biosynthetic; domain order PKS_KS(Hybrid-KS) - PKS_AT - PKS_DH - PKS_ER - PKS_KR - PKS_PP

References: PMID 34617331, doi:10.1002/chem.202103095

This cluster makes myxofacycline C, myxofacycline D, myxofacycline G, myxofacycline E and 3 more (MIBiG BGC0002342).

Compounds
- myxofacycline C: C15H23NO4, 281.1627 Da; SMILES CC(C)CCCCC(=O)C1=CC(CCCC(=O)O)=NO1; structure evidence: MS/MS [doi:10.1002/chem.202103095]; database ids npatlas:NPA033230
- myxofacycline D: C15H25NO4, 283.1784 Da; SMILES CC(C)CCCCC(O)C1=CC(CCCC(=O)O)=NO1; bioactivity: Cytotoxicity (tested, not observed); structure evidence: MS/MS [doi:10.1002/chem.202103095]; database ids npatlas:NPA033231
- myxofacycline G: C15H25NO4, 283.1784 Da; SMILES CC(C)CCCCC1(O)NC(CCCC(=O)O)=CC1=O; structure evidence: MS/MS [doi:10.1002/chem.202103095]; database ids npatlas:NPA033234
- myxofacycline E: C15H24N2O3, 280.1787 Da; SMILES CC(C)CCCCC1=NC(CCCC(=O)O)=CC(=O)[NH]1; structure evidence: MS/MS [doi:10.1002/chem.202103095]; database ids npatlas:NPA033232
- myxofacycline A: C15H25NO3, 267.3690 Da; SMILES CC(C)CCCCCC1=CC(CCCC(=O)O)=NO1; bioactivity: Antifungal (tested, not observed); structure evidence: MS/MS [doi:10.1002/chem.202103095]; database ids npatlas:NPA033228
- myxofacycline F: C14H22N2O3, 266.1630 Da; SMILES CCCCCCC1=NC(CCCC(=O)O)=CC(=O)[NH]1; structure evidence: MS/MS [doi:10.1002/chem.202103095]; database ids npatlas:NPA033233
- myxofacycline B: C14H23NO3, 253.1678 Da; SMILES CCCCCCCC1=CC(CCCC(=O)O)=NO1; bioactivity: Other (tested, not observed), antifungal; structure evidence: MS/MS [doi:10.1002/chem.202103095]; database ids npatlas:NPA033229